GlcNAc-1,6-anhMurNAc-L-Ala-gamma-D-Glu-DAP-D-Ala (cpd25964) in ModelSEED biochemistry

formula C37H57N7O20, charge -2, mass 921.0; SMILES CC(=O)N[C@H]1[C@H](O[C@@H]2C3COC(O3)[C@H](NC(C)=O)[C@H]2O[C@H](C)C(=O)N[C@@H](C)C(=O)N[C@H](CCC(=O)N[C@@H](CCC[C@@H]([NH3+])C(=O)[O-])C(=O)N[C@H](C)C(=O)[O-])C(=O)[O-])O[C@H](CO)[C@@H](O)[C@@H]1O; InChIKey UPFMKPIBAIPLHT-XECZBHTRSA-L

Synonyms: GlcNAc-1,6-anhMurNAc-L-Ala-gamma-D-Glu-meso-DAP-D-Ala

MetaCyc CPD0-1080

Formed in:
- H+ [outside] + GlcNAc-1,6-anhMurNAc-L-Ala-gamma-D-Glu-DAP-D-Ala [outside] <=> H+ [inside] + GlcNAc-1,6-anhMurNAc-L-Ala-gamma-D-Glu-DAP-D-Ala [inside] (rxn29119)
- (nothing) => GlcNAc-1,6-anhMurNAc-L-Ala-gamma-D-Glu-DAP-D-Ala (rxn43630, EC 4.2.2.n1)
Consumed in:
- H2O + GlcNAc-1,6-anhMurNAc-L-Ala-gamma-D-Glu-DAP-D-Ala <=> N-acetyl-beta-D-glucosamine(anhydrous)-N-acetylmuramate + L-Ala-gamma-D-Glu-DAP-D-Ala (rxn26147, EC 3.5.1.28)